# DNAAF4-ESR1 complex

Organism: Homo sapiens
Source: CORUM
Cell line: SH-SY5Y cells; COS-7 cells; MCF-7 cells; primary hippocampal neurons
Purification: coimmunoprecipitation; affinity technology; fluorescence microscopy; luminiscence technology
Reference: PMID 19423554

Formation of the DNAAF4-ESR1 complex is enhanced by ESR1 ligand estradiol.

Subunits (2):
- ESR1 (estrogen receptor 1): Estrogen receptor
- DNAAF4 (dynein axonemal assembly factor 4): Dynein axonemal assembly factor 4

Synonyms: DYX1C1-ESR1 complex
Functions: nucleus; regulation of DNA-templated transcription; brain development; response to estradiol; cellular response to hormone stimulus
Drugs: Using luciferase reporter gene experiments in MCF-7 cells, it was shown that estradiol (E2) increases the activity of the DNAAF4-ESR1 complex (PMID: 19423554). However, protein levels of ESR1 are reduced upon over-expression of DYX1C1, resulting in decreased transcriptional responses to estradiol. Tamoxifen inhibits complex formation.
